# BREAKFIELD_PREDICTED_ATH-MIR408

Organism: Arabidopsis thaliana
Source: PlantGSEA

Predicted targets of ath-miR408 according to Breakfield et al., Genome Research 2011.

Predicted targets of ath-miR408 according to Breakfield et al., High-resolution experimental and computational profiling of tissue-specific known and novel miRNAs in Arabidopsis, Genome Research, 2011.

Genes (9):
- ARPN (plantacyanin)
- PAA2 (uncharacterized protein)
- AT1G72230 (Cupredoxin superfamily protein)
- AT3G02200 (Proteasome component (PCI) domain protein)
- ASY2 (DNA-binding HORMA family protein)
- WRKY19 (protein kinase family protein)
- LAC12 (laccase 12)
- AT2G47020 (Peptide chain release factor 1)
- LAC13 (laccase 13)

Authors: Liming Lai and Xijin Ge
Collection: miRNA
